Compound: Diacylglycerylhomoserine
KEGG compound C18168
Also called: DGHS

[Properties]
Formula: C9H13NO7R2

[Reactions]
1,2-Diacyl-sn-glycerol + S-Adenosyl-L-methionine <=> Diacylglycerylhomoserine + 5'-Methylthioadenosine (R09072)
Diacylglycerylhomoserine + 3 S-Adenosyl-L-methionine <=> Diacylglyceryl-N,N,N-trimethylhomoserine + 3 S-Adenosyl-L-homocysteine (R09073)

[Pathways]
Glycerophospholipid metabolism (map00564)

[Classification]
Lipids > GL  Glycerolipids > GL00 Other Glycerolipids

[Comment]
Generic compound in reaction hierarchy

[Cross-references]
PubChem: 96024384
